MNXR201721: reaction in the MetaNetX namespace

Reaction: iodide [side 1] + chloride [side 2] = iodide [side 2] + chloride [side 1]
Mass and charge balanced. Transport between compartments.
Compounds:
- iodide (MNXM1371248; chebi:16382), I, charge -1, SMILES [I-]
- chloride (MNXM735978; chebi:17996), Cl, charge -1, SMILES [Cl-]

The same reaction in each source database:
- Rhea 72379: iodide(in) + chloride(out) = iodide(out) + chloride(in)
